NAD(+) biosynthesis in Thermotoga petrophila (strain ATCC BAA-488 / DSM 13995 / JCM 10881 / RKU-1)

Class: Cofactor biosynthesis

Sub-pathway: deamido-NAD(+) from nicotinate D-ribonucleotide
Step 1 of 1: Probable nicotinate-nucleotide adenylyltransferase, gene nadD (Tpet_0827), UniProt A5IKX3, EC 2.7.7.18
  nicotinate beta-D-ribonucleotide + ATP + H(+) = deamido-NAD(+) + diphosphate [RHEA:22860]
  Function: Catalyzes the reversible adenylation of nicotinate mononucleotide (NaMN) to nicotinic acid adenine dinucleotide (NaAD).
  Evidence for the pathway: by sequence model

Sub-pathway: quinolinate from iminoaspartate
Step 1 of 1: Quinolinate synthase, gene nadA (Tpet_1147), UniProt A5ILT8, EC 2.5.1.72
  iminosuccinate + dihydroxyacetone phosphate => quinolinate + phosphate + 2 H2O + H(+) [RHEA:25888]
  Cofactors: [4Fe-4S] cluster
  Location: Cytoplasm
  Evidence for the pathway: by sequence model
